MNXR100750: EX caproic

Reaction: hexanoate (MNXM1653) [side 1] = hexanoate (MNXM1653) [side 2]
Mass and charge balanced. Transport between compartments.

The same reaction in each source database:
- BiGG EX_caproic_e (EX caproic): Caproic Acid [model boundary] = Caproic Acid [extracellular]
- BiGG EX_hxa_e (Hexanoate (n-C6:0) exchange): Hexanoate (n-C6:0) [model boundary] = Hexanoate (n-C6:0) [extracellular]
- BiGG HMR_0167 (HMR 0167): Caproic Acid [cytosol] = Caproic Acid [extracellular]
- BiGG HXAt1 (Transport of Hexanoate (N-C6:0), Mitochondrial): Hexanoate (n-C6:0) [cytosol] = Hexanoate (n-C6:0) [mitochondrion]
- BiGG HXAt2 (Transport of Hexanoate (N-C6:0), Peroxisome): Hexanoate (n-C6:0) [cytosol] = Hexanoate (n-C6:0) [peroxisome]
- BiGG HXAt3 (Transport of Hexanoate (N-C6:0), Extracellular): Hexanoate (n-C6:0) [extracellular] = Hexanoate (n-C6:0) [cytosol]
- BiGG HXAtex (Hexanoate transport via diffusion (extracellular to periplasm)): Hexanoate (n-C6:0) [periplasm] = Hexanoate (n-C6:0) [extracellular]
- ModelSEED rxn08732 (Hexanoate transport via diffusion (extracellular to periplasm); HXAtex; Hexanoate transport via diffusion): Hexanoate [inside] = Hexanoate [outside]
- VMH HMR_0167: Caproic Acid [extracellular] => Caproic Acid [cytosol]
- VMH HXAt1: Hexanoate (n-C6:0) [mitochondrion] => Hexanoate (n-C6:0) [cytosol]
- VMH HXAt2: Hexanoate (n-C6:0) [peroxisome] => Hexanoate (n-C6:0) [cytosol]
- VMH HXAt3: Hexanoate (n-C6:0) [cytosol] => Hexanoate (n-C6:0) [extracellular]
